Pathway figure: Metabolomics Point out the Effects of Carfilzomib on Aromatic Amino Acid Biosynthesis and Degradation
Paper: Metabolomics Point out the Effects of Carfilzomib on Aromatic Amino Acid Biosynthesis and Degradation. Ioanna Barla, et al. Int J Mol Sci. 2023 Sep;24(18):13966. PMC10530946, F6

Caption: Summary of the altered metabolic pathways resulting from the pathway analysis using MetaboAnalys 5.0. In the diagram of Pathway impact-log10(p) the colors represent the importance of the pathway. The light yellow represents the pathway that was less disrupted, and the red represent the pathway that was disrupted the most.
